geobacillin II biosynthetic gene cluster from Geobacillus thermodenitrificans (MIBiG BGC0000516)

Organism: Geobacillus thermodenitrificans (NCBI taxon 33940)
Biosynthetic class: ribosomal, RiPP (RiPP type Lanthipeptide)
Locus: ABVH01000020.1, positions 8707-19626. Evidence linking the locus to the compound: Enzymatic assays; Heterologous expression
Annotation: completeness complete, quality questionable.

Compounds
geobacillin II: C139H215N39O29S5, 3055.5229 Da; bioactivity: antibacterial

Genes, in cluster order
G11MC16DRAFT_3399 (EDY04297.1; 390 aa, - strand): conserved hypothetical protein
G11MC16DRAFT_3400 (EDY04298.1; 721 aa, - strand): ABC transporter-related protein. predicted role: transport; domains Peptidase_C39
G11MC16DRAFT_3401 (EDY04299.1; 1026 aa, - strand): Lanthionine synthetase C family protein. predicted role: biosynthetic; domains DUF4135, LANC_like
G11MC16DRAFT_3402 (EDY04300.1; 57 aa, - strand): hypothetical protein
G11MC16DRAFT_3403 (EDY04301.1; 223 aa, - strand): two component transcriptional regulator, LuxR family. predicted role: regulatory
G11MC16DRAFT_3404 (EDY04302.1; 754 aa, - strand): integral membrane sensor signal transduction histidine kinase. predicted role: regulatory
G11MC16DRAFT_3405 (EDY04303.1; 51 aa, - strand): hypothetical protein
G11MC16DRAFT_3406 (EDY04304.1; 310 aa, - strand): Polyprenyl synthetase. predicted role: biosynthetic, additional

References: PMID 22431611